Reaction: LysW-L-glutamate-5-semialdehyde:NADP+ 5-oxidoreductase (phosphorylating)
KEGG reaction R10931

## Equation
LysW-L-glutamyl 5-phosphate + NADPH + H+ <=> LysW-L-glutamate 5-semialdehyde + NADP+ + Orthophosphate

## Compounds
  NADPH (C00005, C21H30N7O17P3)
  NADP+ (C00006, C21H29N7O17P3)
  Orthophosphate (C00009, H3PO4)
  H+ (C00080, H)
  LysW-L-glutamyl 5-phosphate (C20949, C10H16N2O10PR)
  LysW-L-glutamate 5-semialdehyde (C20950, C10H15N2O6R)

## Substrate-product pairs
  NADPH / NADP+ (RC00001)
  LysW-L-glutamyl 5-phosphate / LysW-L-glutamate 5-semialdehyde (RC00684)

## Pathways
  Arginine biosynthesis (map00220)
  Metabolic pathways (map01100)
  2-Oxocarboxylic acid metabolism (map01210)
  Biosynthesis of amino acids (map01230)

## Modules
  Ornithine biosynthesis, mediated by LysW, glutamate => ornithine (M00763)

## Enzymes
  [amino-group carrier protein]-5-phospho-L-glutamate reductase (EC 1.2.1.106)

## Orthologs
  [amino group carrier protein]-6-phospho-L-2-aminoadipate/5-phospho-L-glutamate reductase (lysY, argC, K05829)

## Cross-references
  RHEA: 52671
